Candidate Homo sapiens genes, from OCR of the figure and alias matching: FGFR3, NPS, REG3A, RPL29, ST13, HHIP, DRD2

Caption: Proposed mechanisms for the beneficial impact of PDA NPs on cognitive function. After systemic administration, PDA NPs cross the BBB and are subsequently degraded by cells, influencing brain function. In the short term, PDA NPs elevate brain dopamine (DA) levels, which improves cognitive performance. In the long term, PDA NPs enhance hippocampal acetylcholine (ACh) levels by activating cholinergic projections from the medial septal nucleus (MS) to the hippocampus, partly through DA D2 receptor-mediated pathways
Paper: Polydopamine nanoparticles restore cognition via targeted dopamine delivery and septo-hippocampal cholinergic activation. Pan-Miao Liu, et al. Theranostics. 2026;16(7). PMC12846747, F7
Pathway figure: Proposed mechanisms for the beneficial impact of PDA NPs on cognitive function
